# ZNF112
Organism: Homo sapiens
Identifier: Q9UJU3
Protein name: Zinc finger protein 112

Regulation collected from pathway and interaction resources:
- E2F4 (Transcription factor E2F4) regulates transcription of ZNF112 [HTRIdb; PMID 17531812]
- Transcription factors without a cited paper, each regulates transcription of ZNF112: STAT1 [HOCOMOCO, KEGG, PAZAR, DoRothEA confidence A]

Intercellular roles and location: intracellular